Candidate Homo sapiens genes, from OCR of the figure and alias matching: FLII, NXN, TLR4, CAMK2A, SEC63, AMER1, RAC1, NOX1

Caption: Schematic representation of NXN-regulated signaling pathways. (A) NXN negatively regulates WNT signaling by binding to DVL, but its oxidation activates GSK3β and the downstream signaling through β-catenin stabilization and nuclear translocation. (B) NXN/DVL binding oxidation induces the recruitment of DVL, phosphatidylinositol 4-kinase type-IIα (PI4KII), and phosphatidylinositol-4-phosphate 5-kinase (PIP5KI) to Frizzled/WNT complex, stimulates phosphatidylinositol 4-phosphate [PI(4)P] production, and after producing phosphatidylinositol 4,5-bisphosphate [PI(4,5)P2], Amer1/Axin/GSK3β/CK1γ clustering and the subsequent phosphorylation of LRP6 is promoted. (C) Rac1 activation by WNT/β-catenin pathway induces generation of NOX1-derived ROS, which oxidizes and dissociates NXN from DVL. The last, suppresses GSK3β activity resulting in β-catenin stabilization and translocation into the nucleus. (D) NXN could be oxidizing and stabilizing the SEC63-dependent complex and contribute to co-translational protein translocation into endoplasmic reticulum (ER). (E) After lipopolysaccharide (LPS) stimulus, MYD88 is recruited to TLR4, which leads to IκB degradation and then, NF-κB moves into the nucleus to activate gene transcription. Upon activation of TLR4, H2O2 is produced leading to the oxidation of some NXN molecules; however, NXN also forms complex with FLII and MYD88 (FLII/NXN/MYD88) to avoid the unnecessary hyperactivation of TLR4/MYD88 signaling. (F) By interacting with FLII, it is likely that NXN forms a complex with nuclear receptors (NR) and participates in chromatin the remodeling process, as well as, contributes to the transcription initiation of NR-targeted genes. NXN interaction with PFK1 and PP2A could be associated with TIGAR and Akt signaling pathways, respectively; and NXN/CAMK2A interaction has not been linked yet with the participation of a specific signaling pathway, as described below.
Paper: Is Nucleoredoxin a Master Regulator of Cellular Redox Homeostasis? Its Implication in Different Pathologies. Osiris Germán Idelfonso-García, et al. Antioxidants (Basel). 2022 Apr;11(4):670. PMC9030443, F3
Pathway figure: Is Nucleoredoxin a Master Regulator of Cellular Redox Homeostasis? Its Implication in Different Pathologies
